RNASE6 (Homo sapiens): relations recorded in Comparative Toxicogenomics Database
This database curates links between chemicals and genes. Its gene-to-gene pairs are inferred by rule, often only because both genes are linked to the same chemical, so the cited papers may not show a direct effect.

RNASE6 has its expression controlled by PPARA [PMID 19710929].
RNASE6 is affected by CGP 52608 [PMID 28238834]; Vincristine [PMID 23649840]; acetylsalicylic acid [PMID 11906190]; aflatoxin B1 [PMID 27153756]; arsenite(3-) [PMID 22959463]; cadmium atom [PMID 21120746, 35301059]; cisplatin [PMID 27594783]; cyclosporin A [PMID 33631201]; disodium selenite [PMID 18175754]; diuron [PMID 35967413]; fragrance [PMID 24768652]; nickel atom [PMID 25583101]; nickel sulfate [PMID 16780908]; pirinixic acid [PMID 19710929]; sodium dichromate [PMID 17685462].
RNASE6 is in a complex with RORA.